Pathway: L-tryptophan biosynthesis
Organism: Methylocella silvestris (strain DSM 15510 / CIP 108128 / LMG 27833 / NCIMB 13906 / BL2)

Class: Amino-acid biosynthesis

Sub-pathway: L-tryptophan from chorismate
Step 2 of 5: Anthranilate phosphoribosyltransferase, gene trpD (Msil_0504), UniProt B8EJS2, EC 2.4.2.18
  N-(5-phospho-beta-D-ribosyl)anthranilate + diphosphate = 5-phospho-alpha-D-ribose 1-diphosphate + anthranilate [RHEA:11768]
  Cofactors: Mg(2+)
  Evidence for the pathway: by sequence model
Step 4 of 5: Indole-3-glycerol phosphate synthase, gene trpC (Msil_0503), UniProt B8EJS1, EC 4.1.1.48
  1-(2-carboxyphenylamino)-1-deoxy-D-ribulose 5-phosphate + H(+) = (1S,2R)-1-C-(indol-3-yl)glycerol 3-phosphate + CO2 + H2O [RHEA:23476]
  Evidence for the pathway: by sequence model
